Chitosan (cpd11741) in ModelSEED biochemistry

formula C18H38N3O13, charge 3, mass 504.0

Synonyms: beta-1,4-Poly-D-glucosamine

KEGG C00734, G01059, G10536; BiGG chitos

Formed in:
- H2O [inside] + Chitin [outside] <=> Acetate [inside] + Chitosan [outside] (rxn06151, EC 3.5.1.41)
- H2O + Chitin <=> Acetate + H+ + Chitosan (rxn09401, EC 3.5.1.41)
- H2O + Chitin <=> Acetate + H+ + Chitosan + Chitin(n-1) (rxn13241)
- GLUM <=> H2O + Chitosan (rxn15605, EC 3.2.1.165)
Consumed in:
- H2O + Chitosan <=> beta-D-Glucosamine (rxn15606, EC 3.2.1.165)